Pathway figure: Properties of Engineered Poly-3-Hydroxyalkanoates Produced  in Recombinant Escherichia coli Strains
Paper: Properties of Engineered Poly-3-Hydroxyalkanoates Produced  in Recombinant Escherichia coli Strains. Qun Ren, et al. Appl Environ Microbiol. 2000 Apr;66(4):1311-1320. PMC91986, F1a
Candidate Homo sapiens genes, from OCR of the figure and alias matching: FADD

Caption: General and modified pathways for the synthesis of mcl-PHA precursors. (A) Possible links between mcl-PHA synthesis and fatty acid degradation (left) and the general pathway for PHB synthesis in R. eutropha (right) are outlined. All enzymatic activities are numbered as indicated on the right. Genes encoding these enzymes that have not been identified are indicated with an asterisk. Dashed lines indicate pathways or reactions that are theoretically possible but might not take place due to limited concentrations of the β-oxidation intermediates. (B) Modified pathway for mcl-PHA synthesis in the E. coli fadB mutant. The fadB mutation blocks β-oxidation at the 3-hydroxyacyl-CoA dehydrogenase step (cross), which channels substrates to mcl-PHA. The introduced phaC gene enables mcl-PHA synthesis, if sufficient substrate is available. The thick dashed arrow indicates the PHB acetoacetyl-CoA reductase activity encoded by phbB, cloned into the host. Reduction of ketoacyl-CoA intermediates is theoretically possible but might not take place due to limited 3-ketoacyl-CoA concentrations or limited enzyme activity for the mcl acyl-CoA β-oxidation intermediates. (C) Construct analogous to that seen in panel B with the host E. coli fadA mutant. This modified pathway was designed to increase the supply of mcl-PHA precursors by introduction of phbB in addition to blocking β-oxidation at the 3-ketoacyl-CoA thiolase. The cross indicates a block of 3-ketoacyl-CoA thiolase. The thick solid arrow indicates the postulated channeling of ketoacyl-CoA from β-oxidation to PHA.
